Organism: Homo sapiens
Source: UniProt tissue, tissue

Members (3):
1. ANKFY1, GALNT13, NCDN

Category: Whole adult brain